# NsrR regulon

Organism: Ralstonia solanacearum GMI1000
Source: RegPrecise 3
Regulator type: Transcription factor
Regulation mode: repressor
Size: 8 genes in 4 operons
Method: comparative genomics reconstruction; positions are relative to the first gene's start codon

Regulated operons:
- hmp-nnrS. Site: GTGGTATTTAATATGCATG at -133 (score 4.3). Genes: hmp (RS01706): Flavohemoprotein (Hemoglobin-like protein) (Flavohemoglobin) (Nitric oxide dioxygenase) (EC 1.14.12.17); nnrS (RS01707): NnrS protein involved in response to NO.
- nirK-PF03781-PF02630. Sites: GATGCATTGAGAATGCATC at -203 (score 5.8); GATGTATATCAGATACTTG at -153 (score 3.7). Genes: nirK (RS03038): Copper-containing nitrite reductase (EC 1.7.2.1); PF03781 (RS03039): Probable signal peptide protein, PF03781; PF02630 (RS03040): electron transport protein SCO1/SenC.
- PF10006-norB. Sites: CAAGTATCTGATATACATC at -103 (score 3.7); GATGCATTCTCAATGCATC at -53 (score 5.8). Genes: PF10006 (RS03037): hypothetical protein, PF10006; norB (RSp1505): Nitric-oxide reductase (EC 1.7.99.7), quinol-dependent.
- nsrR. Site: CATGCATATTAAATACCAC at -134 (score 4.3). Genes: nsrR (RS01705): Nitrite-sensitive transcriptional repressor NsrR.

Biological process: Nitrosative stress response
Effector: Nitric oxide
Regulator family: Rrf2
Regulator locus tag: RS01705
Regulog: NsrR - Ralstonia
